Tenatoprazole
Mus musculus, Comparative Toxicogenomics Database, MeSH C119998

Effects on cell and tissue processes:
- Tenatoprazole results in decreased positive regulation of melanin biosynthetic process, in Melanocytes, Cell Line, Tumor (PMID 25337692)
